Sulfamethoxazole (JP19/USP/INN)
KEGG drug D00447
Also called: Gantanol (TN)

[Properties]
Formula: C10H11N3O3S
Exact mass: 253.0521
Mol weight: 253.28

[Efficacy]
Antibacterial, Folic acid biosynthesis inhibitor

[Targets]
dihydropteroate synthase

[Pathways of the targets]
Folate biosynthesis (ko00790)

[Class]
Antibacterial
DG01787  Sulfonamide antibacterial
DG01785  Intermediate-acting sulfonamide

[Classification]
Anatomical Therapeutic Chemical (ATC) classification > J ANTIINFECTIVES FOR SYSTEMIC USE > J01 ANTIBACTERIALS FOR SYSTEMIC USE > J01E SULFONAMIDES AND TRIMETHOPRIM > J01EC Intermediate-acting sulfonamides > J01EC01 Sulfamethoxazole
Classification of Japanese OTC drugs > Agents for ophthalmologic use > 63 Antibacterial eye drops
Risk category of Japanese OTC drugs > Second-class OTC drugs > Inorganic and organic chemicals > Sulfamethoxazole
Drug groups > Antibacterial > DG01787  Sulfonamide antibacterial > DG01785  Intermediate-acting sulfonamide > DG02848  Sulfamethoxazole
Antimicrobials > Antibacterials > Folic acid biosynthesis inhibitor > Intermediate-acting sulfonamide
Drugs listed in the Japanese Pharmacopoeia > Chemicals

[Comment]
Same as: C07315
ATC code: J01EC01
Chemical structure group: DG02848
Product (mixture): D00285<JP/US>

[Cross-references]
CAS: 723-46-6
PubChem: 7847513
ChEBI: 229918 9332
PDB-CCD: 08D[PDBj]
LigandBox: D00447
J-GLOBAL: J4.525J
